EC 1.14.17.3: peptidylglycine monooxygenase (BRENDA) (part 5 of 6)
Reaction: peptidylglycine + ascorbate + O2 = peptidyl(2-hydroxyglycine) + dehydroascorbate + H2O
kcat in Xenopus laevis: 0.02 s-1 for acetyl-L-Tyr-L-Phe-Gly [Bendig 1986]; 0.02 s-1 for hippuric acid (pH 5.0, 37°C, recombinant enzyme) [Takahashi 2003]; 0.13 s-1 for D-Tyr-Val-Gly (pH 7.5, 37°C, recombinant enzyme) [Takahashi 2003]; 1.4 s-1 for N-trinitrophenyl-D-Tyr-Val-Gly (pH 6.0, 37°C, recombinant enzyme) [Takahashi 2003]
Specific activity in Xenopus laevis: 16 µmol/min/mg (purified recombinant enzyme) [Suzuki 1990]; 0.0124 µmol/min/mg (skin, peptidylhydroxylglycine N-C lyase, highest activity of all tissues) [Iwasaki 1993]; 0.0206 µmol/min/mg (skin, peptidylglycine alpha-hydroxylating activity, highest activity of all tissues) [Iwasaki 1993]; 0.85 µmol/min/mg (purified recombinant enzyme, substrate N-trinitrophenyl-D-Tyr-Val-Gly) [Takahashi 2003]
Localisation in Xenopus laevis: cytoplasm (peptidylglycine alpha-hydroxylating activity and peptidylhydroxylglycine N-C lyase activity) [Iwasaki 1993]; membrane (recombinant bifunctional enzyme form 2, uncleaved in insect cells) [Iwasaki 1993]; membrane (transmembranal protein) [Suzuki 1993]
Source tissue in Xenopus laevis: skin [Suzuki 1990, Mizuno 1986, Bendig 1986, Foster 2011]; brain (predominantly membrane-associated, bifunctional enzyme) [Iwasaki 1993]; heart (predominantly membrane-associated, bifunctional enzyme) [Iwasaki 1993]; heart (atrium) [Iwasaki 1993]; heart (ventricle) [Iwasaki 1993]; tissue distribution, overview [Iwasaki 1993]; skin (soluble enzyme with peptidylglycine alpha-hydroxylating activity or peptidylhydroxylglycine N-C lyase activity) [Iwasaki 1993, Suzuki 1993]; skin (soluble enzyme with peptidylglycine alpha-hydroxylating activity, AE-I) [Shimoi 1992]
Variants in Xenopus laevis: construction of a truncated form of AE-II, lacking the transmembrane domain and leading to solubility of the fully active, truncated enzyme being secreted into the culture medium from Spodoptera frugiperda cells [Suzuki 1993]
Subunits in Xenopus laevis: monomer (1 * 39000, SDS-PAGE) [Mizuno 1986]; monomer (1 * 74000, recombinant mutant AE-II, form 2, SDS-PAGE) [Suzuki 1993]; x * 40000, recombinant enzyme, SDS-PAGE [Takahashi 2003]
Molecular weight in Xenopus laevis: 39000 Da (SDS-PAGE, gel filtration) [Suzuki 1990, Mizuno 1986]; 39000 Da (native wild-type enzyme) [Suzuki 1990]; 43000 Da (recombinant wild-type enzyme, SDS-PAGE, gel filtration) [Suzuki 1990]; 74000 Da (1 * 74000, recombinant mutant AE-II, form 2, SDS-PAGE) [Suzuki 1993]; 78000 Da (recombinant mutant AE-II, form 2, gel filtration) [Suzuki 1993]; 40000 Da (x * 40000, recombinant enzyme, SDS-PAGE) [Takahashi 2003]
pH optimum in Xenopus laevis: 5.4 (assay at, recombinant enzyme) [Suzuki 1990]; 5.5-6 [Suzuki 1990]; 6-7 [Mizuno 1986, Bendig 1986]; 6 (MES buffer, recombinant from 1, AE-I) [Shimoi 1992]; 7 (phosphate buffer, recombinant form 1, AE-I) [Shimoi 1992]; 5 (with substrate hippuric acid) [Takahashi 2003]; 6 (with substrate N-trinitrophenyl-D-Tyr-Val-Gly) [Takahashi 2003]; 7.5 (with substrate D-Tyr-Val-Gly) [Takahashi 2003]
Temperature optimum in Xenopus laevis: 30 °C (assay at) [Suzuki 1990, Iwasaki 1993]; 37 °C (assay at) [Mizuno 1986, Takahashi 2003]
Stability in Xenopus laevis: stabilized by salts like KI and KCl, recombinant form 1, AE-I [Shimoi 1992]
Cloning in Xenopus laevis: expression in Spodoptera fugiperda cells via baculovirus vector, amino acid sequence analysis [Suzuki 1990, Takahashi 1998]; expression in Spodoptera fugiperda cells via baculovirus vector of membrane-associated, bifunctional enzyme form 2, AE-III [Iwasaki 1993]; expression in Spodoptera fugiperda cells via baculovirus vector of membrane-associated, bifunctional enzyme form 2, AE-II, wild-type and truncated mutant, N-terminal amino acid sequence analysis [Suzuki 1993]; expression in Spodoptera fugiperda cells via baculovirus vector of soluble form 1, AE-I showing only peptidylglycine alpha-hydroxylating activity [Shimoi 1992]; stable and functional expression in CHO cells, method establishment, induction of enzyme expression by addition of sodium propionate, N,N'-hexamethylene-bis-acetamide, or best by sodium butyrate, recombinant enzyme is mostly excreted to the medium [Takahashi 2003]; expressed in Sf9 cell [Foster 2011]
Purification in Xenopus laevis: native wild-type and recombinant from Spodoptera frugiperda cell expression system [Suzuki 1990, Takahashi 1998]; truncated mutant form 2 from gene AE-II, recombinant from Spodoptera frugiperda cell expression system [Suzuki 1993]; recombinant enzyme from CHO cell culture medium by copper-chelating affinity chromatography [Takahashi 2003]; cation-exchange chromatography, anion-exchange chromatography, gel filtration [Foster 2011]
Names used in Xenopus laevis: EC 1.14.17.3 is often called peptidylglycine alpha-amidating monooxygenase (PAM) and the alpha-amidated product is mentioned as the product of the reaction, but the alpha-amidation of glycine-extended peptides is a two-step process catalyzed by 2 enzymes: 1. EC 1.14.17.3: production of peptidyl(2-hydroxyglycine) by a copper, molecular oxygen and ascorbate-dependent peptidyl-glycine alpha-hydroxylating monooxygenase (PHM), 2. conversion of the peptidyl-alpha-hydroxyglycine derivative into an alpha-amidated product at physiological pH by peptidyl-alpha-hydroxyglycine alpha-amidating lyase (PHL) [Suzuki 1990, Iwasaki 1993, Suzuki 1993, Shimoi 1992, Takahashi 1998]; peptidylglycine alpha-hydroxylating monooxygenase [Takahashi 2003]; PHM [Takahashi 2003]; peptidylglycine alpha-monooxygenase [Foster 2011]

Protein in Bos taurus: 2 forms: A and B [Perkins 1990, Murthy 1986]; studied in [Katapodis 1988, Bradbury 1985, Katapodis 1990, Chikuma 1994, Ping 1995, Chew 2005]
Reaction and mechanism in Bos taurus: [peptide]-glycine + 2 ascorbate + O2 = [peptide]-(2S)-2-hydroxyglycine + 2 monodehydroascorbate + H2O (mechanism) [Katapodis 1990]
Natural substrates and products in Bos taurus: peptidylglycine + ascorbate + O2 -> peptidyl(2-hydroxyglycine) + dehydroascorbate + H2O (COOH-terminal glycine) [Perkins 1990]; peptidylglycine + ascorbate + O2 -> peptidyl(2-hydroxyglycine) + dehydroascorbate + H2O [Katapodis 1988, Murthy 1986, Bradbury 1985, Katapodis 1990, Chikuma 1994, Ping 1995]
Substrates and products in Bos taurus: alpha-N-acetyl-Tyr-Val-Gly + ascorbate + O2 -> alpha-N-acetyl-Tyr-Val-2-hydroxyglycine + dehydroascorbate + H2O [Perkins 1990]; EC 1.14.17.3 is often called peptidylglycine alpha-amidating monooxygenase (PAM) and the alpha-amidated product is mentioned as the product of the reaction, but the alpha-amidation of glycine-extended peptides is a two-step process catalyzed by 2 enzymes: 1. EC 1.14.17.3: production of peptidyl(2-hydroxyglycine) by a copper, molecular oxygen and ascorbate-dependent peptidyl-glycine alpha-hydroxylating monooxygenase (PMH) and 2. conversion of the peptidyl-alpha-hydroxyglycine derivative into an alpha-amidated product at physiological pH by peptidyl-alpha-hydroxyglycine alpha-amidating lyase [Perkins 1990, Ping 1995]; dansyl-D-Tyr-Val-Gly + ascorbate + O2 -> dansyl-D-Tyr-Val-2-hydroxyglycine + dehydroascorbate + H2O [Katapodis 1988, Bradbury 1985]; peptidylglycine + ascorbate + O2 -> peptidyl(2-hydroxyglycine) + dehydroascorbate + H2O (COOH-terminal glycine) [Katapodis 1988, Murthy 1986, Bradbury 1985, Katapodis 1990, Chikuma 1994, Ping 1995]; trinitrophenyl-D-Tyr-Val-Gly + ascorbate + O2 -> trinitrophenyl-D-Tyr-Val-2-hydroxyglycine + dehydroascorbate + H2O (COOH-terminal glycine) [Katapodis 1988]; D-Tyr-Val-Gly + ascorbate + O2 -> D-Tyr-Val-2-hydroxyglycine + dehydroascorbate + H2O [Murthy 1986]; N-dansyl-L-Tyr-L-Val-Gly + ascorbate + O2 <=> N-dansyl-L-Tyr-L-Val-2-hydroxyglycine + dehydroascorbate + H2O [Bradbury 1985]; PAM catalyzes: 1. sulfoxidation of e.g. (4-nitrobenzyl) thioacetic acid to the analogous sulfoxide, 2. amine N-dealkylation of e.g. N-(4-nitrobenzyl)glycine to 4-nitrobenzylamine and glyoxylate, 3. O-dealkylation of e.g. [(4-nitrobenzyl)oxy]acetic acid to 4-nitrobenzyl alcohol and glyoxylate, 4. transformation of hippuric acid and several ring-substituted derivatives to the corresponding benzoamides and glyoxylic acid [Katapodis 1990]; N-(4-nitrobenzyl)glycine + ascorbate + O2 -> nitrobenzylamine + glyoxylate + dehydroascorbate + H2O [Katapodis 1990]; [(4-nitrobenzyl)oxy]acetic acid + ascorbate + O2 -> nitrobenzyl alcohol + glyoxylate + dehydroascorbate + H2O [Katapodis 1990]; 4-dimethylaminoazobenzene-4'-sulfonyl-Gly-L-Phe-Gly + ascorbate + O2 -> 4-dimethylaminoazobenzene-4'-sulfonyl-Gly-L-Phe-2-hydroxyglycine + dehydroascorbate + H2O [Chikuma 1994]; acetyl-L-Phe-Gly, acetyl-L-Phe-L-Phe-Gly, or (S)-O-acetyl-mandelyl-Gly, and stereoisomers are alpha-hydroxylated but not alpha-amidated [Ping 1995]
Substrates and products in Bos taurus: N-acetyl-Arg-Gly-Gly + ascorbate + O2 -> N-acetyl-Arg-Gly-hydroxyglycin + dehydroascorbate + H2O [Chew 2005]; N-acetyl-Gln-Lys-Glu-Ser-Thr-Leu-His-Leu-Val-Leu-Arg-Leu-Arg-Gly-Gly + ascorbate + O2 -> N-acetyl-Leu-Arg-Gly-hydroxyglycin + dehydroascorbate + H2O [Chew 2005]; N-acetyl-Leu-Arg-Gly-Gly + ascorbate + O2 -> N-acetyl-Leu-Arg-Gly-hydroxyglycin + dehydroascorbate + H2O [Chew 2005]; N-acetyl-Leu-Arg-Leu-Arg-Gly-Gly + ascorbate + O2 -> N-acetyl-Leu-Arg-Gly-hydroxyglycin + dehydroascorbate + H2O [Chew 2005]; N-acetyl-Leu-His-Leu-Val-Leu-Arg-Leu-Arg-Gly-Gly + ascorbate + O2 -> N-acetyl-Leu-Arg-Gly-hydroxyglycin + dehydroascorbate + H2O [Chew 2005]; ubiquitin + ascorbate + O2 -> ? + dehydroascorbate + H2O [Chew 2005]
Cofactors in Bos taurus: ascorbate (dependent on) [Perkins 1990, Katapodis 1988, Murthy 1986, Bradbury 1985, Katapodis 1990, Chikuma 1994]; ascorbate [Ping 1995, Chew 2005]
Metals and ions in Bos taurus: Cu2+ (a copper protein) [Murthy 1986]; Cu2+ (Cu2+ is absolutely required for optimal activity) [Murthy 1986, Chikuma 1994]; Cu2+ (optimal activity at 0.016 mM) [Chikuma 1994]; Cu2+ [Chew 2005]; Zn2+ [Chew 2005]
Inhibitors (-) in Bos taurus: diethyldithiocarbamate [Murthy 1986]; 4-Phenyl-3-butenoic acid (mechanism-based inhibition) [Katapodis 1990]; Monoethyl fumarate (mechanism-based inhibition) [Katapodis 1990]; trans-Benzoylacrylic acid (mechanism-based inhibition) [Katapodis 1990]; [(4-Methoxybenzoyl)oxy]acetic acid [Katapodis 1990]; diethyldithiocarbamate (copper chelator) [Chikuma 1994]; activity is not affected by pepstatin A, phenylmethylsulfonyl fluoride, and soybean trypsin inhibitor [Chikuma 1994]; acetyl-D-Leu-OCH2COOH [Ping 1995]; acetyl-D-Phe-Gly [Ping 1995]; acetyl-D-Phe-OCH2COOH [Ping 1995]; acetyl-DL-Phe-OCH2COOH [Ping 1995]; acetyl-Gly-OCH2COOH [Ping 1995]; acetyl-L-Leu-OCH2COOH [Ping 1995]; acetyl-L-Phe-D-Phe-Gly [Ping 1995]; acetyl-L-Phe-Gly (only substrate for alpha-hydroxylation) [Ping 1995]; acetyl-L-Phe-OCH2COOH [Ping 1995]
Ki in Bos taurus: 0.001 mM for 4-Phenyl-3-butenoic acid (strictly ascorbate dependent) [Katapodis 1990]; 0.16 mM for trans-Benzoylacrylic acid [Katapodis 1990]; 0.48 mM for [(4-Methoxybenzoyl)oxy]acetic acid [Katapodis 1990]; 1.3 mM for Monoethyl fumarate [Katapodis 1990]; 0.002 mM for acetyl-L-Phe-Gly [Ping 1995]; 0.045 mM for acetyl-L-Phe-OCH2COOH [Ping 1995]; 0.0598 mM for acetyl-L-Leu-OCH2COOH [Ping 1995]; 0.522 mM for acetyl-DL-Phe-OCH2COOH [Ping 1995]; 0.58 mM for acetyl-L-Phe-D-Phe-Gly [Ping 1995]; 1.25 mM for acetyl-Gly-OCH2COOH [Ping 1995]; 1.3 mM for acetyl-D-Phe-Gly [Ping 1995]; 2.11 mM for acetyl-D-Leu-OCH2COOH [Ping 1995]; 2.25 mM for acetyl-D-Phe-OCH2COOH [Ping 1995]
KM in Bos taurus: 0.007 mM for D-Tyr-Val-Gly (PAM-B, with 1.25 mM ascorbate) [Murthy 1986]; 0.022 mM for dabsyl-Gly-Phe-Gly (form 2) [Chikuma 1994]; 0.143 mM for dabsyl-Gly-Phe-Gly (form 1) [Chikuma 1994]; 0.018 mM for N-acetyl-Leu-His-Leu-Val-Leu-Arg-Leu-Arg-Gly-Gly (100 mM MES/NaOH, pH 6.0, 30 mM NaCl, 1% (v/v) ethanol, 0.001% (v/v) Triton X-100, 1 microM Cu(NO3)2, 10 mg/l catalase, 6 mM ascorbate, 8 microM N-dansyl-Tyr-Val-Gly) [Chew 2005]; 0.02 mM for N-acetyl-Gln-Lys-Glu-Ser-Thr-Leu-His-Leu-Val-Leu-Arg-Leu-Arg-Gly-Gly (100 mM MES/NaOH, pH 6.0, 30 mM NaCl, 1% (v/v) ethanol, 0.001% (v/v) Triton X-100, 1 microM Cu(NO3)2, 10 mg/l catalase, 6 mM ascorbate, 8 microM N-dansyl-Tyr-Val-Gly) [Chew 2005]; 0.024 mM for N-acetyl-Leu-Arg-Leu-Arg-Gly-Gly (100 mM MES/NaOH, pH 6.0, 30 mM NaCl, 1% (v/v) ethanol, 0.001% (v/v) Triton X-100, 1 microM Cu(NO3)2, 10 mg/l catalase, 6 mM ascorbate, 8 microM N-dansyl-Tyr-Val-Gly) [Chew 2005]; 0.12 mM for N-acetyl-Arg-Gly-Gly (100 mM MES/NaOH, pH 6.0, 30 mM NaCl, 1% (v/v) ethanol, 0.001% (v/v) Triton X-100, 1 microM Cu(NO3)2, 10 mg/l catalase, 6 mM ascorbate, 8 microM N-dansyl-Tyr-Val-Gly) [Chew 2005]; 0.13 mM for N-acetyl-Leu-Arg-Gly-Gly (100 mM MES/NaOH, pH 6.0, 30 mM NaCl, 1% (v/v) ethanol, 0.001% (v/v) Triton X-100, 1 microM Cu(NO3)2, 10 mg/l catalase, 6 mM ascorbate, 8 microM N-dansyl-Tyr-Val-Gly) [Chew 2005]; 0.6 mM for ubiquitin (100 mM MES/NaOH, pH 6.0, 30 mM NaCl, 1% (v/v) ethanol, 0.001% (v/v) Triton X-100, 1 microM Cu(NO3)2, 10 mg/l catalase, 6 mM ascorbate, 8 microM N-dansyl-Tyr-Val-Gly) [Chew 2005]
kcat in Bos taurus: 0.143 s-1 for N-dansyl-L-Tyr-L-Val-Gly [Bradbury 1985]
Specific activity in Bos taurus: 0.0033 µmol/min/mg (alpha-amidating lyase activity) [Katapodis 1988]; 0.038 µmol/min/mg (purified PAM-A) [Murthy 1986]; 0.115 µmol/min/mg (purified PAM-B) [Murthy 1986]; 1.15 µmol/min/mg [Murthy 1986]
Localisation in Bos taurus: secretory granule (chromaffin granules) [Katapodis 1988]; secretory granule [Murthy 1986]
Source tissue in Bos taurus: pituitary gland (neurointermediate) [Perkins 1990, Katapodis 1988]; pituitary gland [Murthy 1986, Bradbury 1985, Ping 1995]; hypothalamus (2 forms, distinguishable by molecular weight) [Chikuma 1994]; cell culture [Chew 2005]
Subunits in Bos taurus: monomer (1 * 38000, PAM-B, heterogeneous in size, SDS-PAGE) [Murthy 1986]; monomer (1 * 48000, PAM-A, heterogeneous in size, SDS-PAGE) [Murthy 1986]
Molecular weight in Bos taurus: 38000 Da (PAM-B, heterogeneous in size, gel filtration) [Murthy 1986]; 48000 Da (1 * 48000, PAM-A, heterogeneous in size, SDS-PAGE) [Murthy 1986]; 54000 Da (PAM-A, heterogeneous in size, gel filtration) [Murthy 1986]; 49000 Da (form 1, gel filtration) [Chikuma 1994]; 69000 Da (form 2, gel filtration) [Chikuma 1994]
pH optimum in Bos taurus: 8.5 (PAM-A) [Murthy 1986]; 9-9.5 (PAM-B) [Murthy 1986]; 8.5 [Bradbury 1985]; 6 (2 optima: at pH 6.0 and at pH 7.5) [Chikuma 1994]; 7.5 (2 optima: at pH 6.0 and at pH 7.5) [Chikuma 1994]
pH range in Bos taurus: 7.5-10 (pH 7.5: about 50% of activity maximum, pH 10: about 60% of activity maximum, PAM-B) [Murthy 1986]
Temperature optimum in Bos taurus: 37 °C (assay at) [Murthy 1986, Chikuma 1994]
Purification in Bos taurus: peptidylglycine alpha-hydroxylating monooxygenase and a peptidyl-alpha-hydroxyglycine alpha-amidating lyase [Perkins 1990]; forms A and B differing in MW and charge [Murthy 1986]
Names used in Bos taurus: EC 1.14.17.3 is often called peptidylglycine alpha-amidating monooxygenase (PAM) and the alpha-amidated product is mentioned as the product of the reaction, but the alpha-amidation of glycine-extended peptides is a two-step process catalyzed by 2 enzymes: 1. EC 1.14.17.3: production of peptidyl(2-hydroxyglycine) by a copper, molecular oxygen and ascorbate-dependent peptidyl-glycine alpha-hydroxylating monooxygenase (PHM), 2. conversion of the peptidyl-alpha-hydroxyglycine derivative into an alpha-amidated product at physiological pH by peptidyl-alpha-hydroxyglycine alpha-amidating lyase (PHL) [Perkins 1990, Ping 1995]; PAM [Chew 2005]; peptidylglycine alpha-hydroxylating monooxygenase [Chew 2005]

Protein in Mus musculus: ND4 Swiss Webster mice, suckling copper-deficient mice via copper-deficient diet [Prohaska 2005]; studied in [Prohaska 2006, Driscoll 2006, Bousquet-Moore 2009, Bousquet-Moore 2010a, Bousquet-Moore 2010b, Otoikhian 2012, Gaier 2013]; Pam (P97467) [Vishwanatha 2014, Simpson 2015]
Reaction and mechanism in Mus musculus: [peptide]-glycine + 2 ascorbate + O2 = [peptide]-(2S)-2-hydroxyglycine + 2 monodehydroascorbate + H2O (bifunctional enzyme showing peptidylglycine alpha-hydroxylating monooxygenase, EC 1.14.17.3, and peptidylamidoglycolate lyase, PAL, EC 4.3.2.5, activities, the enzyme possesses 2 catalytic domains) [Prohaska 2005]
Natural substrates and products in Mus musculus: enzyme is involved in peptide posttranslational activation [Prohaska 2005]; peptidylglycine + ascorbate + O2 -> peptidyl(2-hydroxyglycine) + dehydroascorbate + H2O (peptidylglycine alpha-hydroxylating monooxygenase reaction; product: the carbinol is the substrate for the peptidylamidoglycolate lyase reaction, EC 4.3.2.5, forming glyoxylate and amidated peptide) [Prohaska 2005]; PAM is the only enzyme capable of amidating peptides, amidated peptides are numerous [Bousquet-Moore 2009]; peptidylglycine + ascorbate + O2 -> peptidyl(2-hydroxyglycine) + dehydroascorbate + H2O [Gaier 2013]; C-terminally amidation of a range of peptides by the copper-dependent enzyme, peptidylglycine alpha-amidating monooxygenase, PAM [Simpson 2015]
Substrates and products in Mus musculus: D-Tyr-Val-Gly + ascorbate + O2 -> D-Tyr-Val-2-hydroxyglycine + dehydroascorbate + H2O [Prohaska 2006]; dansyl-L-Tyr-L-Val-Gly + ascorbate + O2 -> ? [Otoikhian 2012]; chromogranin A + ascorbate + O2 -> ? + dehydroascorbate + H2O [Simpson 2015]
Cofactors in Mus musculus: ascorbate [Prohaska 2005, Otoikhian 2012, Gaier 2013, Simpson 2015]
Metals and ions in Mus musculus: copper (dependent on, copper-deficiency decreases the enzyme activity, tissue copper status, overview) [Prohaska 2005]; copper [Bousquet-Moore 2009, Bousquet-Moore 2010a]; Cu2+ [Bousquet-Moore 2010b]; copper (a cuproenzyme) [Otoikhian 2012, Gaier 2013]; Cu2+ (dependent on) [Simpson 2015]
Inhibitors (-) in Mus musculus: copper-deficiency decreases the enzyme activity [Prohaska 2005]; peptide substrate amidation is strikingly sensitive to the exposure of cells to moderate hypoxia, hypoxia inhibits amidation of constitutively secreted POMC 18-kDa fragment [Simpson 2015]
Specific activity in Mus musculus: 0.000012 µmol/min/mg (PAM+/- mouse, POA, hypothalamus) [Bousquet-Moore 2009]; 0.000015 µmol/min/mg (PAM+/- mouse, PVN, hypothalamus) [Bousquet-Moore 2009]; 0.000037 µmol/min/mg (wild-type mouse, POA, hypothalamus) [Bousquet-Moore 2009]; 0.00004 µmol/min/mg (wild-type mouse, PVN, hypothalamus) [Bousquet-Moore 2009]; 0.000043 µmol/min/mg (PAM+/- mouse, pituitary) [Bousquet-Moore 2009]; 0.00008 µmol/min/mg (wild-type mouse, pituitary) [Bousquet-Moore 2009]
Function in Mus musculus: physiological function (regulation of the hypothalamic-pituitary-thyroid axis and body temperature are selected for evaluation) [Bousquet-Moore 2009]; metabolism (copper metabolism is altered by PAM) [Bousquet-Moore 2010a]; physiological function (essential for the synthesis of all amidated neuropeptides, mice lacking peptidylglycine alpha-amidating monooxygenase do not survive gestation) [Bousquet-Moore 2010b]; physiological function (the enzyme is a regulator of copper homeostasis in neuroendocrine cells) [Gaier 2013]; malfunction (mutating the His residues His364, His366, and His367 to Ala in the His-rich cluster (His-Gly-His-His) in the linker region connecting the enzyme's two catalytic domains affects enzyme trafficking. H3A mutation eliminates the ability of internalized PAM-1 to return to secretory granules) [Vishwanatha 2014]; the protease-resistant catalytic core of PHM (PHMcc) is followed by a well conserved cluster of three His residues. This His cluster is included in the final exon encoding PHMcc and is followed by a poorly conserved, protease-sensitive region encoded by a short exon present in each of the major splice variants of PAM. The non-catalytic linker region between PHM and PAL includes a 315-nt exon in PAM-1. Exon 16 plays an important role in PAM-1 trafficking and in the ability of PAM-1 to participate in transmembrane signaling [Vishwanatha 2014]; physiological function (decreasing luminal pH is thought to play a role in the entry of newly synthesized and endocytosed membrane proteins into secretory granules. Secretory granule membrane proteins are retrieved and reused or degraded after exocytosis. The two catalytic domains of peptidylglycine alpha-amidating monooxygenase (PAM) catalyze the sequential reactions that convert peptidyl-Gly substrates into amidated products. A conserved His-rich cluster (His-Gly-His-His) in the linker region connecting its two catalytic domains senses pH and is involved in enzyme trafficking) [Vishwanatha 2014]; physiological function (PAM is a bifunctional enzyme, its copper-dependent peptidylglycine alpha-hydroxylating monooxygenase, PHM, domain converts peptidylglycine substrates to peptidyl-alpha-hydroxyglycine intermediates that are subsequently converted into amidated products plus glyoxylate by the zinc-dependent peptidyl-alpha-hydroxyglycine alpha-amidating lyase (PAL) domain. The reaction catalyzed by PHM results in the stereospecific incorporation of one atom of molecular oxygen into the substrate in a reaction that involves two single electron transfer steps. PAM-mediated C-terminal amidation occurs across a range of biologically active endocrine and nervous system peptides and in many cases has been shown to be required for normal biological activity in vivo. Peptidylglycine alpha-amidating monooxygenase (PAM) is solely responsible for catalysis of amidation, a biologically important posttranslational modification. Peptide substrate amidation is strikingly sensitive to the exposure of cells to moderate hypoxia, physiological effects of hypoxia may be PAM-dependent. Because PAM-dependent amidation is irreversible, bi-directional responses that rapidly upregulate and downregulate levels of amidation can only be observed on rapidly turned-over PAM substrates) [Simpson 2015]
Localisation in Mus musculus: membrane (enzyme PAM is a type I integral membrane protein) [Vishwanatha 2014]; the enzyme is localized to the perinuclear region in a complex reticular pattern resembling that of the Golgi complex [Vishwanatha 2014]; secretory granule [Vishwanatha 2014, Simpson 2015]
Source tissue in Mus musculus: atrium [Prohaska 2005]; brain [Prohaska 2005, Gaier 2013]; heart [Prohaska 2005]; liver [Prohaska 2005]; enzyme expression level in different tissues in copper adequate and deficient status, overview [Prohaska 2005]; plasma (peptidylglycine alpha-amidating monooxygenase activity in copper-deficient lactating dams is reduced to 15% compared to controls. Pups fed by copper-deficient dams showed an earlier decrease of peptidylglycine alpha-amidating monooxygenase activity throughout lactation) [Prohaska 2006]; HL-1 cell (peptidylglycine monooxygenase from the HL-1 cell line shows a 5fold higher specific activity compared to the enzyme from rat atrium) [Driscoll 2006]; hypothalamus [Bousquet-Moore 2009]; pituitary gland [Bousquet-Moore 2009, Vishwanatha 2014]; amygdala [Gaier 2013]; brain cortex [Gaier 2013]; hippocampus [Gaier 2013]; interneuron [Gaier 2013]; AtT-20 cell [Vishwanatha 2014]; AtT20 cell [Simpson 2015]
Variants in Mus musculus: H364A/H366A/H367A (site-directed mutagenesis. mutant PAM-1/H3A shows affected trafficking through the endogenous membranes. The PAM-1/H3A mutant exhibits the same pH optimum as the wild-type of pH 4.5, but shows slightly lower activity from pH 5.5-7.0. Mutant PAM-1/H3A and wild-type PAM-1 are processed differently when expressed in AtT-20 corticotrope tumor cells. Proteolytic processing of PAM-1 and PAM-1/H3A in AtT-20 cells is similar. Newly synthesized PAM-1/H3A disappears more quickly than newly synthesized PAM-1 in the cells. The H3A mutation eliminates the ability of internalized PAM-1 to return to secretory granules. Alkalinizing agents show differential effects on PAM-1 and PAM-1/H3A. Phenotype comparisons of wild-type and mutant enzymes and enzyme expressing cells, overview) [Vishwanatha 2014]; siRNA knockdown of PAM is accompanied by a loss of 18 kDa JP-NH2 immunoactivity with gamma3-MSH immunoactivity remaining unaffected [Simpson 2015]
Subunits in Mus musculus: the protease-resistant catalytic core of PHM (PHMcc) is followed by a well conserved cluster of three His residues. This His cluster is included in the final exon encoding PHMcc and is followed by a poorly conserved, protease-sensitive region encoded by a short exon present in each of the major splice variants of PAM. The non-catalytic linker region between PHM and PAL includes a 315-nt exon in PAM-1. Exon 16 plays an important role in PAM-1 trafficking and in the ability of PAM-1 to participate in transmembrane signaling [Vishwanatha 2014]
Molecular weight in Mus musculus: 87000 Da (determined by SDS-PAGE and Western Blot analysis) [Bousquet-Moore 2009]
pH optimum in Mus musculus: 4.5 (maximal activity at for wild-type and mutant enzymes) [Vishwanatha 2014]
pH range in Mus musculus: 3-8 (activity range, wild-type and mutant enzymes, pH profiles, overview) [Vishwanatha 2014]
Oxidation stability in Mus musculus: oxygen sensitivity of the peptidylglycine alpha-amidating monooxygenase (PAM) in neuroendocrine cells [Simpson 2015]
Cloning in Mus musculus: expressed in CHO cells [Otoikhian 2012]; gene PAM, splice variant PAM-1, recombinant expression of GST-tagged wild-type and mutant PAM-1/H3A enzymes in stable AtT-20 and HEK293 cells cell lines, and recombinant expression of GST-tagged wild-type and mutant PAM-1/H3A enzymes Escherichia coli strain BL21 [Vishwanatha 2014]
Purification in Mus musculus: recombinant GST-tagged wild-type and mutant enzymes from Escherichia coli strain BL21 by glutathione affinity chromatography, tag cleavage by HRV3C protease overnight, and followed by anion echange chromatography [Vishwanatha 2014]
Application in Mus musculus: analysis (enzyme PAM-dependent amidation has the potential to signal oxygen levels in the same range as the hypoxia-inducible factor (HIF) system) [Simpson 2015]
Names used in Mus musculus: PAM [Prohaska 2005, Prohaska 2006, Bousquet-Moore 2009, Bousquet-Moore 2010a, Otoikhian 2012, Gaier 2013, Vishwanatha 2014, Simpson 2015]; peptidylglycine-alpha-amidating monooxygenase [Prohaska 2005]; peptidylglycine alpha-amidating monooxygenase [Prohaska 2006, Bousquet-Moore 2009, Bousquet-Moore 2010a, Otoikhian 2012, Gaier 2013, Vishwanatha 2014, Simpson 2015]; peptidylglycine alpha-hydroxylating monooxygenase [Driscoll 2006, Simpson 2015]; peptidylglycine monooxygenase [Driscoll 2006]; PHM [Driscoll 2006, Otoikhian 2012, Simpson 2015]; peptidylglycine alpha-amidating monooxygenase (two catalytic domains: peptidylglycine alpha-hydroxylating monooxygenase and peptidyl-alpha-hydroxyglycine alpha-amidating lyase) [Bousquet-Moore 2010b]; PAM-1 [Vishwanatha 2014]

References:
[Perkins 1990] Perkins, S.N.; Husten, E.J.; Eipper, B.A. The 108-kDA peptidylglycine alpha-amidating monooxygenase precursor contains two separable enzymatic activities involved in peptide amidation (1990), Biochem. Biophys. Res. Commun., 171, 926-932.
[Katapodis 1988] Katapodis, A.G.; May, S.W. A new facile trinitrophenylated substrate for peptide alpha-amidation and its use to characterize PAM activity in chromaffin granules (1988), Biochem. Biophys. Res. Commun., 151, 499-505.
[Suzuki 1990] Suzuki, K.; Shimoi, H.; Iwasaki, Y.; Kawahara, T.; Matsuura, Y.; Nishikawa, Y. Elucidation of amidating reaction mechanism by frog amidating enzyme, peptidylglycine alpha-hydroxylating monooxygenase, expressed in insect cell culture (1990), EMBO J., 9, 4259-4265.
[Murthy 1986] Murthy, A.S.N.; Mains, R.E.; Eipper, B.A. Purification and characterization of peptidylglycine alpha-amidating monooxygenase from bovine neurointermediate pituitary (1986), J. Biol. Chem., 261, 1815-1822.
[Mizuno 1986] Mizuno, K.; Sakata, J.; Kojima, M.; Kangawa, K.; Matsuo, H. Peptide C-terminal alpha-amidating enzyme purified to homogeneity from Xenopus laevis skin (1986), Biochem. Biophys. Res. Commun., 137, 984-991.
[Bradbury 1985] Bradbury, A.F.; Smyth, D.G. C-Terminal amide formation in peptide hormones (1985), Biogenetics of Neurohormonal Peptides (Hakanson, R. , Thorell, J. , eds) Academic Press, London, 171-186.
[Bendig 1986] Bendig, M.M. Post-translational processing in Xenopus oocytes includes carboxyl-terminal amidation (1986), J. Biol. Chem., 261, 11935-11937.
[Katapodis 1990] Katapodis, A.G.; May, S.W. Novel substrates and inhibitors of peptidylglycine alpha-amidating monooxygenase (1990), Biochemistry, 29, 4541-4548.
[Chikuma 1994] Chikuma, T.; Kocha, T.; Hanaoka, K.; Kato, T.; Ishii, Y.; Tanaka, A. Characterization of peptidylglycine alpha-amidating monooxygenase in bovine hypothalamus (1994), Neurochem. Int., 25, 349-354.
[Iwasaki 1993] Iwasaki, Y.; Shimoi, H.; Saiki, H.; Nishikawa, Y. Tissue-specific molecular diversity of amidating enzymes (peptidylglycine alpha-hydroxylating monooxygenase and peptidylhydroxyglycine N-C lyase) in Xenopus laevis (1993), Eur. J. Biochem., 214, 811-818.
[Suzuki 1993] Suzuki, K.; Ohta, M.; Okamoto, M.; Nishikawa, Y. Functional expression and characterization of a Xenopus laevis peptidylglycine alpha-amidating monooxygenase, AE-II, in insect-cell culture (1993), Eur. J. Biochem., 213, 93-98.
[Shimoi 1992] Shimoi, H.; Kawahara, T.; Suzuki, K.; Iwasaki, Y.; Jeng, A.Y.; Nishikawa, Y. Characterization of a Xenopus laevis skin peptidylglycine alpha-hydroxylating monooxygenase expressed in insect-cell culture (1992), Eur. J. Biochem., 209, 189-194.
[Takahashi 1998] Takahashi, K.; Onami, T.; Noguchi, M. Kinetic isotope effects of peptidylglycine a-hydroxylating mono-oxygenase reaction (1998), Biochem. J., 336, 131-137.
[Ping 1995] Ping, D.; Mounier, C.E.; May, S.W. Reaction versus subsite stereospecificity of peptidylglycine alpha-monooxygenase and peptidylamidoglycolate lyase, the two enzymes involved in peptide amidation (1995), J. Biol. Chem., 270, 29250-29255.
[Prohaska 2005] Prohaska, J.R.; Gybina, A.A.; Broderius, M.; Brokate, B. Peptidylglycine-alpha-amidating monooxygenase activity and protein are lower in copper-deficient rats and suckling copper-deficient mice (2005), Arch. Biochem. Biophys., 434, 212-220.
[Takahashi 2003] Takahashi, K.; Satani, M.; Harada, S.; Noguchi, M. Expression and characterization of frog peptidylglycine alpha-hydroxylating monooxygenase (2003), Protein Expr. Purif., 27, 35-41.
[Prohaska 2006] Prohaska, J.R.; Broderius, M. Plasma peptidylglycine alpha-amidating monooxygenase (PAM) and ceruloplasmin are affected by age and copper status in rats and mice (2006), Comp. Biochem. Physiol. B, 143, 360-366.
[Chew 2005] Chew, G.H.; Galloway, L.C.; McIntyre, N.R.; Schroder, L.A.; Richards, K.M.; Miller, S.A.; Wright, D.W.; Merkler, D.J. Ubiquitin and ubiquitin-derived peptides as substrates for peptidylglycine alpha-amidating monooxygenase (2005), FEBS Lett., 579, 4678-4684.
[Driscoll 2006] Driscoll, W.J.; Hill, D.; Smalstig, A.; Mueller, G.P. Murine atrial HL-1 cells express highly active peptidylglycine alpha-amidating enzyme (2006), Peptides, 27, 1547-1553.
[Bousquet-Moore 2009] Bousquet-Moore, D.; Ma, X.M.; Nillni, E.A.; Czyzyk, T.A.; Pintar, J.E.; Eipper, B.A.; Mains, R.E. Reversal of physiological deficits caused by diminished levels of peptidylglycine alpha-amidating monooxygenase by dietary copper (2009), Endocrinology, 150, 1739-1747.
[Bousquet-Moore 2010a] Bousquet-Moore, D.; Prohaska, J.R.; Nillni, E.A.; Czyzyk, T.; Wetsel, W.C.; Mains, R.E.; Eipper, B.A. Interactions of peptide amidation and copper: Novel biomarkers and mechanisms of neural dysfunction (2010), Neurobiol. Dis., 37, 130-140.
[Bousquet-Moore 2010b] Bousquet-Moore, D.; Mains, R.E.; Eipper, B.A. Peptidylgycine alpha-amidating monooxygenase and copper: a gene-nutrient interaction critical to nervous system function (2010), J. Neurosci. Res., 88, 2535-2545.
[Foster 2011] Foster, M.; Oldham, C.; May, S. Looking glass mechanism-based inhibition of peptidylglycine alpha-amidating monooxygenase (2011), Tetrahedron Asymmetry, 22, 283-293.
[Otoikhian 2012] Otoikhian, A.; Barry, A.N.; Mayfield, M.; Nilges, M.; Huang, Y.; Lutsenko, S.; Blackburn, N.J. Lumenal loop M672-P707 of the Menkes protein (ATP7A) transfers copper to peptidylglycine monooxygenase (2012), J. Am. Chem. Soc., 134, 10458-10468.
[Gaier 2013] Gaier, E.D.; Miller, M.B.; Ralle, M.; Aryal, D.; Wetsel, W.C.; Mains, R.E.; Eipper, B.A. Peptidylglycine alpha-amidating monooxygenase heterozygosity alters brain copper handling with region specificity (2013), J. Neurochem., 127, 605-619.
[Vishwanatha 2014] Vishwanatha, K.; Baeck, N.; Mains, R.E.; Eipper, B.A. A histidine-rich linker region in peptidylglycine alpha-amidating monooxygenase has the properties of a pH sensor (2014), J. Biol. Chem., 289, 12404-12420 .
[Simpson 2015] Simpson, P.D.; Eipper, B.A.; Katz, M.J.; Gandara, L.; Wappner, P.; Fischer, R.; Hodson, E.J.; Ratcliffe, P.J.; Masson, N. Striking oxygen sensitivity of the peptidylglycine alpha-amidating monooxygenase (PAM) in neuroendocrine cells (2015), J. Biol. Chem., 290, 24891-24901 .